Protocadherin-8 (gene PCDH8, UniProt O95206, HMDBP02051, locus 13q21.1); also called Arcadlin

Organism: Homo sapiens
Location: Cell membrane; Single-pass type I membrane protein
General function: Involved in calcium ion binding
Specific function: Potential calcium-dependent cell-adhesion protein
Domains: Cadherin (PF00028), Cadherin_2 (PF08266)

Associated metabolites:
Calcium

Gene Ontology:
Component: cell part; membrane; plasma membrane
Function: cation binding; binding; metal ion binding; calcium ion binding; ion binding
Process: cellular process; cell adhesion; cell-cell adhesion; homophilic cell adhesion

References:
PMID 15489334, PMID 16959974, PMID 15057823, PMID 9787079, PMID 11230163, PMID 12884975